Curated chemical-gene interactions, Comparative Toxicogenomics Database
Organism: Mus musculus

Effects on cell and tissue processes:
- [[EGF protein co-treated with Oncostatin M co-treated with Dexamethasone co-treated with Niacinamide co-treated with Ascorbic Acid] affects the reaction [[HGF protein co-treated with Dimethyl Sulfoxide co-treated with Butyric Acid] results in increased hepatocyte differentiation]] affects the reaction [the compound affects alkaline phosphatase activity], in Embryonic Stem Cells (PMID 23108452)
- the compound inhibits the reaction [[[HGF protein co-treated with Dimethyl Sulfoxide co-treated with Butyric Acid] results in increased hepatocyte differentiation] which results in increased expression of GATA4 protein], in Embryonic Stem Cells (PMID 23108452)
- the compound inhibits the reaction [[[HGF protein co-treated with Dimethyl Sulfoxide co-treated with Butyric Acid] results in increased hepatocyte differentiation] which results in increased expression of KRT18 protein], in Embryonic Stem Cells (PMID 23108452)
- [[EGF protein co-treated with Oncostatin M co-treated with Dexamethasone co-treated with Niacinamide co-treated with Ascorbic Acid] affects the reaction [[HGF protein co-treated with Dimethyl Sulfoxide co-treated with Butyric Acid] results in increased hepatocyte differentiation]] affects the reaction [the compound affects lactate dehydrogenase activity], in Embryonic Stem Cells (PMID 23108452)
- [[EGF protein co-treated with Oncostatin M co-treated with Dexamethasone co-treated with Niacinamide co-treated with Ascorbic Acid] affects the reaction [[HGF protein co-treated with Dimethyl Sulfoxide co-treated with Butyric Acid] results in increased hepatocyte differentiation]] affects the reaction [the compound affects L-aspartate:2-oxoglutarate aminotransferase activity], in Embryonic Stem Cells (PMID 23108452)

Compound: Arsanilic Acid (MeSH D001147)
